# Palm kernel oil (NF)
KEGG drug D08961

## Properties
- Source: Elaeis guineensis

## Efficacy
- Pharmaceutic aid (emulsifying)

## Classification
- Crude drugs > Monocot plants > Arecaceae (palm family)

## Cross-references
- CAS: 8023-79-8
- PubChem: 96025644
